5-HTP (cpd00749) in ModelSEED biochemistry

formula C11H12N2O3, charge 0, mass 220.0; SMILES [NH3+][C@@H](Cc1c[nH]c2ccc(O)cc12)C(=O)[O-]; InChIKey LDCYZAJDBXYCGN-VIFPVBQESA-N

Synonyms: (2S)-2-ammonio-3-(5-hydroxy-1H-indol-3-yl)propanoate; 5-Hydroxytryptophan; 5-hydroxy-L-tryptophan; 5-hydroxytryptophan; 5-hydroxytryptophan L-form; Cincofarm; D,L-5-hydroxytryptophan; L-5-Htp

KEGG C01017; MetaCyc 5-HYDROXY-TRYPTOPHAN

Formed in:
- O2 + L-Tryptophan + TETRA-H-BIOPTERIN => 5-HTP + 4alpha-hydroxy-5,6,7,8-tetrahydrobiopterin (rxn27395, EC 1.14.16.4)
- O2 + L-Tryptophan + Tetrahydrobiopterin => 5-HTP + 4alpha-hydroxy-5,6,7,8-tetrahydrobiopterin (rxn45418, EC 1.14.16.4)
- O2 + L-Tryptophan + Tetrahydropteridine <=> 5-HTP + a 4a-hydroxytetrahydropteridine (rxn57259)
Consumed in:
- H+ + 5-HTP => CO2 + Serotonin (rxn26729, EC 4.1.1.28)